Mechanism of ferroptosis regulated by mitochondria in PCOS
Mitochondria and polycystic ovary syndrome: The role of ferroptosis, inflammasomes, and endoplasmic reticulum stress. Xinyi Zhang, et al. Int J Biol Sci. 2026;22(9). PMC13182538, F2

The mechanism of ferroptosis regulated by mitochondria in PCOS. Ferroptosis is characterized by shrunken and dense mitochondria driven by iron-dependent lipid peroxidation, and can be regulated by mitochondria. Ferroptosis in PCOS can be regulated by mitochondria via mitochondrial ROS regulated by NOX1, glutathione peroxidase, and FTH1; mitochondria-encoded gene Dpp4; mitophagy regulated by the NOX1/PINK1/ACSL4 pathway; TCA cycle and ATP production; p53 pathway and Nrf2-regulated iron and lipid metabolism pathways; and the mitochondrial voltage-dependent anion channel pathway. This figure was created by Biorender (https://biorender.com/)

Automatic matches of the figure's words to Homo sapiens gene names (unchecked): NOX1, PINK1, ACSL4, SLC7A11, GCLC, TFRC, GPX4
